A compound

Properties
* Formula: C12HCl7O
* Exact mass: 405.7847
* Mol weight: 409.30

Pathways
* Dioxin degradation (map00621)

Classification
* Endocrine disrupting compounds > Dioxins and dioxin-like compounds > PCDFs

Name of this compound: 1,2,3,4,6,7,8-Heptachlorodibenzofuran
KEGG compound C18111
Also called: 1,2,3,4,6,7,8-HpCDF; PCDF 131

Cross-references
* CAS: 67562-39-4
* PubChem: 96024328
* ChEBI: 81513
* NIKKAJI: J401.107D
